Medroxyprogesterone Acetate
Papio, Comparative Toxicogenomics Database, MeSH D017258

Medroxyprogesterone Acetate results in increased expression of mRNA:
- PAEP (PMID 17339403)

Interactions in context:
- Medroxyprogesterone Acetate promotes the reaction [trichostatin A results in increased expression of PAEP mRNA] (PMID 17339403)
